Caption: (A) The de novo hexosamine biosynthetic pathway, salvage pathway, and dynamic glycosylation of nucleocytoplasmic proteins. O-GlcNAc-modified proteins are biosynthesized in a series of enzymatic steps. The first committed step in the de novo process is the conversion of fructose-6-phosphate to glucosamine-6-phosphate through the action of the enzyme glutamine:fructose-6-phosphate amidotransferase (GFAT). Glucosamine-6-phosphate is then converted to the common intermediate N-acetylglucosamine-6-phosphate (3a) through the action of acetyl-CoA:d-glucosamine-6-phosphate N-acetyltransferase (GAT). The salvage pathway bypasses the de novo pathway through the action of GlcNAc kinase (GNK) and also generates GlcNAc-6-phosphate (3a). This intermediate is converted to GlcNAc-1-phosphate (4a) through the action of AGM1. N-acetylglucosamine-1-phosphate is converted to the end product of the hexosamine biosynthetic pathway, UDP-GlcNAc (5a), through the action of UDP-GlcNAc pyrophosphorylase (AGX1). OGTase transfers the saccharide moiety of UDP-GlcNAc to protein substrates within the cell. Hexosaminidase C (O-GlcNAcase) acts to cleave the glycosidic linkage of posttranslationally modified proteins to liberate the protein and GlcNAc (2a). Exogenously added Ac4GlcNAz (1b) diffuses into the cell and is deacylated through the action of intracellular esterases, and then enters into the salvage pathway. (B) Chromogenic substrates for O-GlcNAcase. Shown are para-nitrophenyl 2-acetamido-2-deoxy-β-d-glucopyranoside (6) and para-nitrophenyl 2-azidoacetamido-2-deoxy-β-d-glucopyranoside (7).
Paper: A chemical approach for identifying O-GlcNAc-modified proteins  in cells. David J. Vocadlo, et al. Proc Natl Acad Sci U S A. 2003 Aug 5;100(16):9116-9121. PMC171382, F1
Pathway figure: The de novo hexosamine biosynthetic pathway, salvage  pathway, and dynamic glycosylation of nucleocytoplasmic proteins
